DtxR family transcriptional regulator, Mn-dependent transcriptional regulator
KEGG ortholog K03709
Symbol: troR, sirR, scaR, mntR

Functional classification:
* KEGG Orthology (KO) > Brite Hierarchies > Protein families: genetic information processing > Transcription factors
* Transcription factors > Prokaryotic type > Helix-turn-helix > Other families

Genes in model organisms:
* Mycobacterium tuberculosis H37Rv: sirR

Cross-references:
* COG: COG1321

References:
* Brett PJ et al. Treponema denticola TroR is a manganese- and iron-dependent transcriptional repressor. Mol Microbiol 70:396-409 (2008) doi:10.1111/j.1365-2958.2008.06418.x
* Hill PJ et al. SirR, a novel iron-dependent repressor in Staphylococcus epidermidis. Infect Immun 66:4123-9 (1998) PMID:9712757
* Pandey R et al. MntR(Rv2788): a transcriptional regulator that controls manganese homeostasis in Mycobacterium tuberculosis. Mol Microbiol 98:1168-83 (2015) doi:10.1111/mmi.13207
* Stoll KE et al. Characterization and structure of the manganese-responsive transcriptional regulator ScaR. Biochemistry 48:10308-20 (2009) doi:10.1021/bi900980g
* Bates CS et al. Characterization of MtsR, a new metal regulator in group A streptococcus, involved in iron acquisition and virulence. Infect Immun 73:5743-53 (2005) doi:10.1128/IAI.73.9.5743-5753.2005
